SynGO synapse annotation of Rnf216
GO-CAM causal activity model. Organism: Rattus norvegicus.
Rationale: * Immunogold electron microscopy (EM) of rat CA1 hippocampus in vivo shows Triad3A immunogold labeling near the membrane and on vesicle-like structures in BOTH presynaptic terminals and postsynaptic spines (Figure 6E). 23/10/2017 Pim - Authors mention: "Triad3A labeling was present at membrane sites and vesicular structures in both presynaptic terminals (T) and postsynaptic spines (S).". Experimental description: Supp info: Brain tissue was removed from deeply anesthetized Sprague-Dawley rats

Annotated activities:
1. activity of Rnf216 [PMID 24945773]
   occurs in: presynapse (part of Schaffer collateral - CA1 synapse) [PMID 24945773]

Gene products: Rnf216